# Break induced replication
KEGG network element N01450, Homo sapiens
Type: Reference

Definition:
POLD3 == PIF1,MCM

Steps:
1) POLD3 forms a complex with PIF1,MCM (PIF1, (MCM2+MCM3+MCM4+MCM5+MCM6+MCM7)).

Genes:
  POLD3; DNA polymerase delta 3, accessory subunit (GeneID 10714)
  PIF1; PIF1 5'-to-3' DNA helicase (GeneID 80119)
  MCM2; minichromosome maintenance complex component 2 (GeneID 4171)
  MCM3; minichromosome maintenance complex component 3 (GeneID 4172)
  MCM4; minichromosome maintenance complex component 4 (GeneID 4173)
  MCM5; minichromosome maintenance complex component 5 (GeneID 4174)
  MCM6; minichromosome maintenance complex component 6 (GeneID 4175)
  MCM7; minichromosome maintenance complex component 7 (GeneID 4176)

Network maps:
  Double-strand break repair (nt06506)

References:
  Mota MBS et al. DNA damage response and repair in perspective: Aedes aegypti, Drosophila melanogaster and Homo sapiens. Parasit Vectors 12:533 (2019) doi:10.1186/s13071-019-3792-1
  Scully R et al. DNA double-strand break repair-pathway choice in somatic mammalian cells. Nat Rev Mol Cell Biol 20:698-714 (2019) doi:10.1038/s41580-019-0152-0
  Kramara J et al. Break-Induced Replication: The Where, The Why, and The How. Trends Genet 34:518-531 (2018) doi:10.1016/j.tig.2018.04.002
